Methionine biosynthesis in S
Interrelations between Glycine Betaine Catabolism and Methionine Biosynthesis in Sinorhizobium meliloti Strain 102F34. Lise Barra, et al. J Bacteriol. 2006 Oct;188(20):7195-7204. PMC1636217, F1

Methionine biosynthesis in S. meliloti. The probable methionine biosynthetic pathway as annotated previously (http://bioinfo.genopole-toulouse.prd.fr/annotation/iANT/bacteria/rhime/) is shown. MetA, homoserine O-succinyltransferase; MetB, cystathionine gamma-synthase; MetC, cystathionine beta-lyase; MetH, 5-methyltetrahydrofolate-homocysteine methyltransferase; BHMT, betaine-homocysteine methyl transferase, as proposed in this study. M-THF represents methyltetrahydrofolate.
